Ortholog: 3,6-anhydro-alpha-L-galactose dehydrogenase
KEGG ortholog K20548
Symbol: ahgd
EC: 1.2.1.92

## Reactions catalysed
  3,6-Anhydro-alpha-L-galactopyranose + NADP+ + H2O <=> 3,6-Anhydro-L-galactonate + NADPH + H+ (R10862)
  3,6-Anhydro-alpha-L-galactopyranose + NAD+ + H2O <=> 3,6-Anhydro-L-galactonate + NADH + H+ (R10861)

## Pathways
  Pentose and glucuronate interconversions (map00040)
  Microbial metabolism in diverse environments (map01120)

## Functional classification
  Enzymes > 1. Oxidoreductases > 1.2  Acting on the aldehyde or oxo group of donors > 1.2.1  With NAD+ or NADP+ as acceptor > 1.2.1.92  3,6-anhydro-alpha-L-galactose dehydrogenase

## Cross-references
  COG: COG1012

## References
  Yun EJ et al. The novel catabolic pathway of 3,6-anhydro-L-galactose, the main component of red macroalgae, in a marine bacterium. Environ Microbiol 17:1677-88 (2015) doi:10.1111/1462-2920.12607
